(galactosaminyl)2-N,N'-diacetylbacillosaminyl-alpha1-diphospho-di-trans,octa-cis-undecaprenol (cpd24278) in ModelSEED biochemistry

formula C77H126N2O21P2, charge -2, mass 1478.0; SMILES CC(=O)N[C@H]1[C@@H](OP(=O)([O-])OP(=O)([O-])OC/C=C(/C)CC/C=C(/C)CC/C=C(/C)CC/C=C(/C)CC/C=C(/C)CC/C=C(/C)CC/C=C(/C)CC/C=C(\C)CC/C=C(\C)CC/C=C(\C)CCC=C(C)C)O[C@H](C)[C@@H](NC(C)=O)[C@@H]1O[C@H]1O[C@H](CO)[C@H](O[C@H]2O[C@H](CO)[C@H](O)[C@H](O)[C@H]2O)[C@H](O)[C@H]1O; InChIKey YLBMEMMUCQFJPH-QOXIPRKZSA-L

Synonyms: (galactosyl)2-N,N'-diacetylbacillosaminyl-alpha1-diphospho-di-trans,octa-cis-undecaprenol; beta-D-galactosyl-(1->4)-alpha-D-galactosyl-(1->3)-N,N'-diacetyl-alpha-D-bacillosaminyl-diphospho-di-trans,octa-cis-undecaprenol; galactosaminyl-beta1,4-galactosaminyl-alpha1,3-N,N'-diacetylbacillosaminyl-alpha1-diphospho-di-trans,octa-cis-undecaprenol

MetaCyc CPD-14296

Formed in:
- UDP-galactose + galactosaminyl-alpha1,3-N,N'-diacetylbacillosaminyl-alpha1-diphospho-di-trans,octa-cis-undecaprenol <=> UDP + H+ + (galactosaminyl)2-N,N'-diacetylbacillosaminyl-alpha1-diphospho-di-trans,octa-cis-undecaprenol (rxn23574, EC 2.4.1.-)
- galactosaminyl-alpha1,3-N,N'-diacetylbacillosaminyl-alpha1-diphospho-di-trans,octa-cis-undecaprenol + UDP-D-galactopyranose <=> UDP + H+ + (galactosaminyl)2-N,N'-diacetylbacillosaminyl-alpha1-diphospho-di-trans,octa-cis-undecaprenol (rxn47632)
- H2O [inside] + ATP [inside] + (galactosaminyl)2-N,N'-diacetylbacillosaminyl-alpha1-diphospho-di-trans,octa-cis-undecaprenol [inside] => ADP [inside] + Phosphate [inside] + H+ [inside] + (galactosaminyl)2-N,N'-diacetylbacillosaminyl-alpha1-diphospho-di-trans,octa-cis-undecaprenol [outside] (rxn59324)
Consumed in:
- (galactosaminyl)2-N,N'-diacetylbacillosaminyl-alpha1-diphospho-di-trans,octa-cis-undecaprenol + Protein-L-serines <=> H+ + Bactoprenyl diphosphate + Protein-trisaccharide-L-ser (rxn23576, EC 2.4.1.-)
- (galactosaminyl)2-N,N'-diacetylbacillosaminyl-alpha1-diphospho-di-trans,octa-cis-undecaprenol + Protein-L-serines <=> H+ + tritrans,heptacis-Undecaprenyl diphosphate + Protein-trisaccharide-L-ser (rxn41251)